A KEGG ortholog group

Pathways
* cGMP-PKG signaling pathway (map04022)
* Hormone signaling (map04081)
* Vascular smooth muscle contraction (map04270)
* Gap junction (map04540)
* Platelet activation (map04611)
* Circadian entrainment (map04713)
* Thermogenesis (map04714)
* Long-term depression (map04730)
* Olfactory transduction (map04740)
* Regulation of lipolysis in adipocytes (map04923)
* Salivary secretion (map04970)

Diseases
* Familial thoracic aortic aneurysm and dissection (H00801)

Functional classification
* KEGG Orthology (KO) > Brite Hierarchies > Protein families: metabolism > Protein kinases
* Enzymes > 2. Transferases > 2.7  Transferring phosphorus-containing groups > 2.7.11  Protein-serine/threonine kinases > 2.7.11.12  cGMP-dependent protein kinase
* Protein kinases > Serine/threonine kinases: AGC group > PKG family

This ortholog is cGMP-dependent protein kinase 1.
KEGG ortholog K07376
Symbol: PRKG1
EC: 2.7.11.12

Genes in model organisms
* Homo sapiens (human): PRKG1, PRKG2
* Mus musculus (house mouse): Prkg1
* Drosophila melanogaster (fruit fly): for, Pkg21D, CG4839
* Caenorhabditis elegans (nematode): egl-4
* Rattus norvegicus (rat): Prkg1
* Danio rerio (zebrafish): prkg1b, prkg1a

Cross-references
* GO: 0004692

References
* Sausbier M et al. Mechanisms of NO/cGMP-dependent vasorelaxation. Circ Res 87:825-30 (2000) doi:10.1161/01.RES.87.9.825
